heterodisulfide reductase subunit C2
KEGG ortholog K03390
Symbol: hdrC2
EC: 1.8.7.3, 1.8.98.4, 1.8.98.5, 1.8.98.6

## Reactions catalysed
* Coenzyme B + Coenzyme M + 2 Coenzyme F420 + 2 Reduced ferredoxin + 2 H+ <=> Coenzyme M 7-mercaptoheptanoylthreonine-phosphate heterodisulfide + 2 Reduced coenzyme F420 + 2 Oxidized ferredoxin (R11928)
* Coenzyme B + Coenzyme M + 2 Oxidized ferredoxin <=> Coenzyme M 7-mercaptoheptanoylthreonine-phosphate heterodisulfide + 2 Reduced ferredoxin + 2 H+ (R11931)
* Coenzyme B + Coenzyme M + 2 Reduced ferredoxin + 2 H+ <=> Coenzyme M 7-mercaptoheptanoylthreonine-phosphate heterodisulfide + 2 Oxidized ferredoxin + 2 Hydrogen (R11943)
* Coenzyme B + Coenzyme M + 2 Reduced ferredoxin + 2 CO2 + 2 H+ <=> Coenzyme M 7-mercaptoheptanoylthreonine-phosphate heterodisulfide + 2 Oxidized ferredoxin + 2 Formate (R11944)

## Pathways
* Methane metabolism (map00680)
* Metabolic pathways (map01100)
* Microbial metabolism in diverse environments (map01120)
* Carbon metabolism (map01200)

## Modules
* Methanogenesis, methanol => methane (M00356)
* Methanogenesis, acetate => methane (M00357)
* Methanogenesis, methylamine/dimethylamine/trimethylamine => methane (M00563)
* Methanogenesis, CO2 => methane (M00567)

## Functional classification
* Enzymes > 1. Oxidoreductases > 1.8  Acting on a sulfur group of donors > 1.8.7  With an iron-sulfur protein as acceptor > 1.8.7.3  ferredoxin:CoB-CoM heterodisulfide reductase
* Enzymes > 1. Oxidoreductases > 1.8  Acting on a sulfur group of donors > 1.8.98  With other, known, physiological acceptors > 1.8.98.4  coenzyme F420:CoB-CoM heterodisulfide,ferredoxin reductase
* Enzymes > 1. Oxidoreductases > 1.8  Acting on a sulfur group of donors > 1.8.98  With other, known, physiological acceptors > 1.8.98.5  H2:CoB-CoM heterodisulfide,ferredoxin reductase
* Enzymes > 1. Oxidoreductases > 1.8  Acting on a sulfur group of donors > 1.8.98  With other, known, physiological acceptors > 1.8.98.6  formate:CoB-CoM heterodisulfide,ferredoxin reductase

## Cross-references
* COG: COG1150

## References
* Hedderich R et al. Purification and properties of heterodisulfide reductase from Methanobacterium thermoautotrophicum (strain Marburg). Eur J Biochem 193:255-61 (1990) PMID:2121478
* Setzke E et al. H2: heterodisulfide oxidoreductase complex from Methanobacterium thermoautotrophicum. Composition and properties. Eur J Biochem 220:139-48 (1994) PMID:8119281
* Mander GJ et al. Two distinct heterodisulfide reductase-like enzymes in the sulfate-reducing archaeon Archaeoglobus profundus. Eur J Biochem 271:1106-16 (2004) doi:10.1111/j.1432-1033.2004.04013.x
